Organism: Homo sapiens

Regulation collected from pathway and interaction resources:
- MYC (Myc proto-oncogene protein) activates [this gene product] [SPIKE; PMID 17093053]
- SP1 (Transcription factor Sp1) induces transcription of [this gene product] [TRRUST, DoRothEA confidence D; PMID 17669516]
- Binding partners, no direction known: HBS1L [HINT, HuRI, IntAct; PMID 27863242, 31515488, 32296183]; HSPB1 [HINT, IntAct, Lit-BM-17; PMID 25277244, 32814053]; LMO3 [HuRI, IntAct; PMID 32296183, 32814053]

Intercellular roles and location: adhesion, intracellular

Target: PELO
Identifier: Q9BRX2
Protein name: Protein pelota homolog